# PAX2
Type: protein
Organism: Homo sapiens
Identifier: Q02962
Protein name: Paired box protein Pax-2

Curated causal relations that act on it:
- ROS (stimulus) increases the expression of PAX2 (indirect).
  Evidence (PMID 16985513; Mus musculus): High glucose-induced Pax-2 gene expression is mediated, at least in part, via ROS generation and activation of the nuclear factor kappa B signaling pathway, but not via protein kinase C, p38 mitogen-activated protein kinase (MAPK), and p44/42 MAPK signaling.
- PAXIP1 (PAX-interacting protein 1) up-regulates the activity of PAX2 by binding.
  Evidence (PMID 10908331; Mus musculus, NIH-3T3 cell): PTIP, a novel BRCT domain-containing protein interacts with Pax2 and is associated with active chromatin. The degree of interaction with the Pax2 C-terminal polypeptides correlates with their transcription transactivation potential and we have therefore designated this factor PTIP for Pax transactivation-domain interacting protein.
  Evidence (PMID 17925232; Homo sapiens, HEK-293 cell): PTIP promotes assembly of the ALR complex and H3K4 methylation at a PAX2-binding DNA element. Without PTIP, Pax2 binds to this element but does not assemble the ALR complex
- AGTR1 (Type-1 angiotensin II receptor) increases the expression of PAX2 by transcriptional regulation (indirect).
  Evidence (PMID 15569307; Mus musculus): Ang II up-regulated Pax-2 gene expression via AT2R in IRPTC (immortalized rat renal proximal tubular cells)
- TLE4 (Transducin-like enhancer protein 4) down-regulates the activity of PAX2 by binding.
  Evidence (PMID 25631048; Homo sapiens, HEK-293 cell): In cell culture, Grg4 suppresses Pax2-mediated transcriptional activation and inhibits phosphorylation of the Pax2 activation domain by WNT signaling and JNK
- PPM1B (Protein phosphatase 1B) down-regulates the activity of PAX2 by dephosphorylation.
  Evidence (PMID 25631048; Homo sapiens, HEK-293 cell): PPM1B can dephosphorylate the Pax2 activation domain and displace the adaptor protein PTIP, thus inhibiting H3K4 methylation and gene activation
- WT1 (Wilms tumor protein) represses the expression of PAX2 by transcriptional regulation.
  Evidence (PMID 7720589; Mus musculus, kidney): A marked increase in WT1 protein levels coincided precisely with down-regulation of the Pax-2 gene in the individual precursor cells of the visceral glomerular epithelium, suggesting a direct effect of the WT1 repressor protein on Pax-2 regulatory elements. To examine whether WT1 could directly repress Pax-2 transcription, binding of WT1 to three high affinity sites in the 5' untranslated Pax-2 leader sequence was demonstrated by DNAseI footprinting analysis